MNXR168336: reaction in the MetaNetX namespace

Reaction: H(+) (MNXM1) + ADP (MNXM40333) + 1-octadecanoyl-2-(5Z,8Z,11Z,14Z-eicosatetraenoyl)-sn-glycero-3-phospho-(1D-myo-inositol 3,4,5-triphosphate) (MNXM726367) = ATP (MNXM3) + 1-octadecanoyl-2-(5Z,8Z,11Z,14Z)-eicosatetraenoyl-sn-glycero-3-phospho-1D-myo-inositol 4,5-bisphosphate (MNXM76797)
Mass and charge balanced.
Compounds:
- H(+) (MNXM1; mnx:PROTON), H, charge 1, SMILES [H+]
- ADP (MNXM40333; chebi:456216), C10H12N5O10P2, charge -3, SMILES NC1=NC=NC2=C1N=CN2[C@@H]1O[C@H](COP(=O)([O-])OP(=O)([O-])[O-])[C@@H](O)[C@H]1O
- 1-octadecanoyl-2-(5Z,8Z,11Z,14Z-eicosatetraenoyl)-sn-glycero-3-phospho-(1D-myo-inositol 3,4,5-triphosphate) (MNXM726367; chebi:83243), C47H79O22P4, charge -7, SMILES CCCCC/C=C\C/C=C\C/C=C\C/C=C\CCCC(=O)O[C@H](COC(=O)CCCCCCCCCCCCCCCCC)COP(=O)([O-])O[C@H]1[C@H](O)[C@@H](OP(=O)([O-])[O-])[C@H](OP(=O)([O-])[O-])[C@@H](OP(=O)([O-])[O-])[C@H]1O
- ATP (MNXM3; chebi:30616), C10H12N5O13P3, charge -4, SMILES NC1=NC=NC2=C1N=CN2[C@@H]1O[C@H](COP(=O)([O-])OP(=O)([O-])OP(=O)([O-])[O-])[C@@H](O)[C@H]1O
- 1-octadecanoyl-2-(5Z,8Z,11Z,14Z)-eicosatetraenoyl-sn-glycero-3-phospho-1D-myo-inositol 4,5-bisphosphate (MNXM76797; chebi:77137), C47H80O19P3, charge -5, SMILES CCCCC/C=C\C/C=C\C/C=C\C/C=C\CCCC(=O)O[C@H](COC(=O)CCCCCCCCCCCCCCCCC)COP(=O)([O-])O[C@@H]1[C@H](O)[C@H](O)[C@@H](OP(=O)([O-])[O-])[C@H](OP(=O)([O-])[O-])[C@H]1O

The same reaction in each source database:
- Rhea 43396: 1-octadecanoyl-2-(5Z,8Z,11Z,14Z)-eicosatetraenoyl-sn-glycero-3-phospho-1D-myo-inositol 4,5-bisphosphate + ATP = 1-octadecanoyl-2-(5Z,8Z,11Z,14Z-eicosatetraenoyl)-sn-glycero-3-phospho-(1D-myo-inositol 3,4,5-triphosphate) + ADP + H(+)
